Caption: Cancer-relevant pathways affected by HSP70. (A) HSP70 inhibits the intrinsic and extrinsic apoptosis pathways, by inhibiting BAX translocation to mitochondria, the recruitment of APAF-1 to the apoptosome, the activity of stress-induced kinases and the function of AIF-1. (B) HSP70 inhibits both p53-dependent and -independent senescence. (C) HSP70 localizes to lysosome membranes specifically in cancer cells, stabilizes lysosome function and allows for autophagy, a key cancer survival pathway. (D) HSP70 is an obligate co-chaperone for HSP90 and is essential for the proper folding and function of HSP90 chaperone proteins like HER2, AKT, CDK4 and C-RAF.
Paper: The HSP70 family and cancer. Maureen E. Murphy. Carcinogenesis. 2013 Jun;34(6):1181-1188. PMC3670260, F3
Pathway figure: Cancer-relevant pathways affected by HSP70
